# Miraxanthin-I
KEGG compound C08554

Properties:
  Formula: C14H18N2O7S
  Exact mass: 358.0835
  Mol weight: 358.37

Classification:
  Phytochemical compounds > Amino acid related compounds > Betalains > Betaxanthins

Cross-references:
  CAS: 5296-79-7
  PubChem: 10747
  ChEBI: 6945
  KNApSAcK: C00001595
  J-GLOBAL: J412.455C
